MNXR135214: Polyvinyl-alcohol:oxygen oxidoreductase

Reaction: H2O2 + Oxidized polyvinyl alcohol = PVA + O2
Not balanced or not checked.
Compounds:
- H2O2 (MNXM732620; chebi:16240), H2O2, charge 0, SMILES [H]OO[H]
- Oxidized polyvinyl alcohol (MNXM735582; seedM:cpd11819)
- PVA (MNXM734301; seedM:cpd11793)
- O2 (MNXM735438; chebi:15379), O2, charge 0, SMILES O=O
EC numbers: 1.1.3.30 (polyvinyl-alcohol oxidase)

The same reaction in each source database:
- ModelSEED rxn06319 (Polyvinyl-alcohol:oxygen oxidoreductase; R03135): O2 + PVA = H2O2 + Oxidized polyvinyl alcohol
